SED5 (SGD:S000004016)
Organism: Saccharomyces cerevisiae S288C
Type: Gene Ontology causal activity model

Annotated activities:
- SED5 has SNAP receptor activity [direct assay: PMID 11959998]
- SED5 acts in regulation of inclusion body assembly [direct assay: PMID 31433985]
- SED5 acts in vesicle fusion with Golgi apparatus [mutant phenotype: PMID 9545229]
- SED5 acts in vesicle fusion [direct assay: PMID 11001046]
- SED5 acts in endoplasmic reticulum to Golgi vesicle-mediated transport [mutant phenotype: PMID 9545229]
- SED5 acts in intra-Golgi vesicle-mediated transport [mutant phenotype: PMID 7596416]
Other statements:
- SED5 (located in cis-Golgi network) [direct assay: PMID 9725919]
- SED5 (located in membrane) [direct assay: PMID 1400588]
- SED5 (part of SNARE complex) [direct assay: PMID 11959998]